Phospholipid metabolism in Solidesulfovibrio magneticus (strain ATCC 700980 / DSM 13731 / RS-1) (Desulfovibrio magneticus)

Class: Lipid metabolism

Member: Glycerol-3-phosphate acyltransferase, gene plsY (DMR_03290), UniProt C4XH52, EC 2.3.1.275
  an acyl phosphate + sn-glycerol 3-phosphate = a 1-acyl-sn-glycero-3-phosphate + phosphate [RHEA:34075]
  Location: Cell inner membrane; Multi-pass membrane protein
  Evidence for the pathway: by sequence model
